# 2,7,4'-trihydroxyisoflavanone hydro-lyase (daidzein-forming)
KEGG reaction R07317

Equation:
2,7,4'-Trihydroxyisoflavanone <=> Daidzein + H2O

Compounds:
- H2O (C00001, H2O)
- Daidzein (C10208, C15H10O4)
- 2,7,4'-Trihydroxyisoflavanone (C15567, C15H12O5)

Substrate-product pairs:
- Daidzein / 2,7,4'-Trihydroxyisoflavanone (RC01632)

Pathways:
- Isoflavonoid biosynthesis (map00943)
- Metabolic pathways (map01100)
- Biosynthesis of secondary metabolites (map01110)

Modules:
- Isoflavone biosynthesis, liquiritigenin/naringenin => daidzein/genistein (M00941)

Enzymes:
- 2-hydroxyisoflavanone dehydratase (EC 4.2.1.105)

Orthologs:
- 2-hydroxyisoflavanone dehydratase (HIDH, K13258)

Cross-references:
- RHEA: 16448
